Caption: ErbB/HER downstream signaling pathways may influence the ability of ErbB/HER and other kinase inhibitors to modulate MHC expression. In settings where the MAPK pathway is actively repressing MHC expression, the location of the activating/oncogenic event (indicated in red) will likely influence the response to ErbB/HER and/or other kinase inhibitors. (A) In the setting of ErbB/HER ligand overproduction, inhibition of ErbB/HER activity (via an ErbB/HER inhibitor) and/or enzymes in the MAPK signaling pathway may increase MHC expression. (B) In the setting of ErbB/HER activating mutations and/or overproduction, an ErbB/HER inhibitor and/or MAPK inhibitor may increase MHC expression. (C) In the setting of an activating RAS mutation, the effect of an ErbB/HER inhibitor may be null/minimal because MAPK signaling is being driven by activated RAS, whereas a downstream MAPK inhibitor may increase MHC expression. (D) In the setting of an activating mutation in BRAF, as with an activating RAS mutation, an ErbB/HER inhibitor would not likely change MHC expression whereas a BRAF inhibitor and/or a MEK inhibitor may increase MHC expression.
Paper: Understanding the Impact of ErbB Activating Events and Signal Transduction on Antigen Processing and Presentation: MHC Expression as a Model. Anna E. Kersh, et al. Front Pharmacol. 2016;7:327. PMC5052536, F3
Pathway figure: ErbB/HER downstream signaling pathways may influence the ability of ErbB/HER and other kinase inhibitors to modulate MHC expression
